Pathway figure: Role of Nox-derived ROS in Ang II-mediated effects in vascular cells
Paper: Angiotensin II, NADPH Oxidase, and Redox Signaling in the Vasculature. Aurelie Nguyen Dinh Cat, et al. Antioxid Redox Signal. 2013 Oct 1;19(10):1110-1120. PMC3771549, F1
Possible Homo sapiens genes, matched automatically to the figure's text: AR, JAK2, RHOA

Caption: Role of Nox-derived ROS in Ang II-mediated effects in vascular cells. Ang II binds to its AT1R, which couples to heterometric Gq proteins, to activate PLC, leading to generation of IP3 and DAG, resulting in increased [Ca2+]i that triggers phosphorylation of MLC20 and stimulation of contraction. Ang II also induces contraction through the RhoA/Rho-kinase pathway that increases Ca2+ sensitivity by inhibiting MLCP. Ang II/AT1R stimulates Nox-derived ROS formation, which regulates MAPKs, tyrosine kinases, PTPs, and transcription factors. Formation of ROS through Ang II/AT1R further regulates AT1R through a feed-forward mechanism (dashed lines). Ang II, angiotensin II; AT1R, Ang II type 1 receptor; [Ca2+]i, intracellular free-calcium concentration; DAG, diacylglycerol; IP3, inositol-3-phosphate; MAPKs, mitogen-activated protein kinases; MLCK, myosin light-chain kinase; MLCP, myosin light-chain phosphatase; Nox, NADPH oxidase; PLC, phospholipase C; PTPs, protein tyrosine phosphatases; ROS, reactive oxygen species.
